Isoflavone biosynthesis, liquiritigenin/naringenin => daidzein/genistein
KEGG module M00941
Class: Pathway modules > Biosynthesis of other secondary metabolites > Biosynthesis of phytochemical compounds

[Reaction steps]
1. Liquiritigenin => 2,7,4'-Trihydroxyisoflavanone. Liquiritigenin + Oxygen + [Reduced NADPH---hemoprotein reductase] <=> 2,7,4'-Trihydroxyisoflavanone + H2O + [Oxidized NADPH---hemoprotein reductase] (R07777, EC 1.14.14.87); catalysed by 2-hydroxyisoflavanone synthase (CYP93C, K13257).
2. 2,7,4'-Trihydroxyisoflavanone => Daidzein. 2,7,4'-Trihydroxyisoflavanone <=> Daidzein + H2O (R07317, EC 4.2.1.105); catalysed by 2-hydroxyisoflavanone dehydratase (HIDH, K13258).
3. New starting compound: Naringenin => 2-Hydroxy-2,3-dihydrogenistein. Naringenin + Oxygen + [Reduced NADPH---hemoprotein reductase] <=> 2-Hydroxy-2,3-dihydrogenistein + H2O + [Oxidized NADPH---hemoprotein reductase] (R07778, EC 1.14.14.87); catalysed by 2-hydroxyisoflavanone synthase (CYP93C, K13257).
4. 2-Hydroxy-2,3-dihydrogenistein => Genistein. 2-Hydroxy-2,3-dihydrogenistein <=> Genistein + H2O (R06793, EC 4.2.1.105); catalysed by 2-hydroxyisoflavanone dehydratase (HIDH, K13258).

[Required orthologs, block by block]
1. 2-hydroxyisoflavanone synthase (CYP93C, K13257)
2. 2-hydroxyisoflavanone dehydratase (HIDH, K13258)

[Logical definition]
K13257 K13258

[Organisms with the complete set]
- 18 genomes: Plants 18
- Including Glycine max (soybean), Glycine soja (wild soybean), Phaseolus vulgaris (common bean), Vigna radiata (mung bean), Vigna angularis (adzuki bean), Vigna unguiculata (cowpea)

[Pathways]
- Isoflavonoid biosynthesis (map00943)
- Metabolic pathways (map01100)
- Biosynthesis of secondary metabolites (map01110)

[References]
- Nakayama T et al. Formation of Flavonoid Metabolons: Functional Significance of Protein-Protein Interactions and Impact on Flavonoid Chemodiversity. Front Plant Sci 10:821 (2019) doi:10.3389/fpls.2019.00821
